MIBiG BGC0002023: saalfelduracin

Organism: Amycolatopsis saalfeldensis (NCBI taxon 394193)
Biosynthetic class: ribosomal, RiPP
Locus: NZ_FOEF01000002.1, positions 708690-737346
Annotation: completeness unknown, quality questionable, entry retired (Duplicate of BGC0001471).

Compounds
- saalfelduracin

Genes, in cluster order
- BMY97_RS07420 (WP_091614342.1): aminotransferase class I/II-fold pyridoxal phosphate-dependent enzyme. predicted role: biosynthetic, additional; domain order Aminotran_1_2
- BMY97_RS07425 (WP_091614345.1): ester cyclase. predicted role: biosynthetic; domains PF07366
- BMY97_RS07430 (WP_091614348.1): acyl-CoA dehydrogenase. predicted role: biosynthetic, additional; domains Acyl-CoA_dh_N, Acyl-CoA_dh_1
- BMY97_RS07435 (WP_091614350.1): SAM-dependent methyltransferase. EC 2.1.1.-
- BMY97_RS07440 (WP_091614353.1): DUF2867 domain-containing protein
- BMY97_RS07445 (WP_091614355.1): alpha/beta hydrolase. predicted role: biosynthetic, additional; domains Abhydrolase_6
- BMY97_RS07450 (WP_091614358.1): thiocillin/thiostrepton family thiazolyl peptide. predicted role: biosynthetic; domains thiostrepton
- BMY97_RS07455 (WP_143086144.1): alpha/beta hydrolase. predicted role: biosynthetic, additional; domains Abhydrolase_6
- BMY97_RS07460 (WP_091614364.1): hypothetical protein. predicted role: biosynthetic; domains Lant_dehydr_N
- BMY97_RS07465 (WP_091614367.1): hypothetical protein. predicted role: biosynthetic; domains Lant_dehydr_C
- BMY97_RS07470 (WP_091614370.1): hypothetical protein. predicted role: biosynthetic; domains Lant_dehydr_C
- BMY97_RS07475 (WP_091614372.1): hypothetical protein
- BMY97_RS07480 (WP_091614375.1): hypothetical protein
- BMY97_RS07485 (WP_091614694.1): hypothetical protein. predicted role: biosynthetic; domains YcaO
- BMY97_RS07490 (WP_143086145.1): cytochrome P450. predicted role: biosynthetic, additional
- BMY97_RS07495 (WP_091614382.1): acyl--CoA ligase. predicted role: biosynthetic, additional; domain order AMP-binding
- BMY97_RS07500 (WP_091614385.1): cytochrome P450. predicted role: biosynthetic, additional
- BMY97_RS45835 (WP_143086146.1): hypothetical protein
- BMY97_RS07515 (WP_091614389.1): hypothetical protein. predicted role: biosynthetic; domains YcaO
- BMY97_RS07520 (WP_091614392.1): hypothetical protein. predicted role: biosynthetic; domains TfuA
- tsrT (BMY97_RS07525, WP_091614395.1): tryptophan 2-C-methyltransferase. predicted role: other; EC 2.1.1.106
- BMY97_RS07530 (WP_091614398.1): SDR family NAD(P)-dependent oxidoreductase. predicted role: biosynthetic, additional; domain order PKS_KR

References: PMID 29983054

See also: BGC0001471